OACYLP (Homo sapiens): relations recorded in Comparative Toxicogenomics Database

OACYLP is affected by aflatoxin B1 [PMID 27153756]; benzo[a]pyrene [PMID 27901495]; bisphenol A [PMID 31601247]; methylisothiazolinone [PMID 31629900].